Organisms with evidence: Glycine max, Populus trichocarpa
Source: PlantCyc 17.0

Reaction steps (part 1 of 2):
1. glycerone phosphate <=> D-glyceraldehyde 3-phosphate (EC 5.3.1.1)
   enzyme: triose-phosphate isomerase [Arabidopsis thaliana], encoded by AT3G55440; evidence: PMID 12881492. Note: A triose-phosphate isomerase (TGI)-encoding gene of Arabidopsis thaliana was cloned through PCR amplification and expressed in E. coli from which recombinant enzymes were extracted. The enzyme proved to be very labile in the absence of bovine serum albumine (BSA) which, being rich in cysteine residues, serves as an antioxidant stabilizing agent. Under these conditions, the enzyme was shown to have triose-phosphate isomerase activity. The activity of the enzyme is reduced to less than 20% in the presence of 2.5 mM glutathione disulfide. This inactivation is reversible by addition of glutathione. In the absence of BSA or L-dithiothreitol, the recombinant enzyme was rapidly and irreversibly inactivated, suggesting that it is subject to spontaneous oxidation. This phenomenon is promoted by the addition of glutathione.
   enzyme: triosephosphate isomerase [Secale cereale], gene not recorded; inhibited by p-hydroxymercuribenzoate, copper sulfate, 2-phospho-D-glycerate (competitive), arsenate (competitive), iodoacetate. Note: A chloroplastic triose-phosphate isomerase (cpTGI) was isolated from the green leaves of six-day-old winter rye (Secale cereale L. cv.Petkus) plants. The protein was purified 256-fold to homogeneity and its kinetic properties assessed.
   enzyme: triosephosphate isomerase [Secale cereale], gene not recorded; inhibited by 2-phosphoglycolate (competitive), copper sulfate, p-hydroxymercuribenzoate, iodoacetate, arsenate (competitive). Note: A cytosolic triose-phosphate isomerase (cTGI) was isolated from the leaves of winter rye (Secale cereale L. cv.Petkus) plants. The protein was purified 369-fold to homogeneity and its kinetic properties assessed.
   enzyme: triose phosphate isomerase [Pisum sativum], gene not recorded; inhibited by ATP, succinate, β-D-fructofuranose 6-phosphate, β-D-fructofuranose 1,6-bisphosphate, 2-phosphoglycolate, β-D-glucose 6-phosphate, chloroacetol-phosphate (irreversible), α-D-glucopyranose 1-phosphate, 2-phospho-D-glycerate (competitive), citrate, 2,3-diphospho-D-glycerate (competitive), phosphoenolpyruvate (competitive), 3-phospho-D-glycerate (competitive). Note: Triose phosphate isomerases catalyze the reversible isomerization of D-glyceraldehyde-3-phosphate and dihydroxyacetone-phosphate. The isozyme isolated from Pisum sativum seeds shows a broad pH optimum from 6.8 to 8.8. The enzyme has been shown to have many inhibitors of which phosphoenolpyruvate (PEP), 2-P-glycerate, 3-P-glycerate and 2-P-glycolate were the strongest, with respective Ki values of 0.1 μM, 6 μM, 50 μM, and 0.6 μM. PEP and 2-P-glycolate were shown to protect the enzyme from inactivation by either heat or chloroacetol-P.
   enzyme: triose-phosphate isomerase [Arabidopsis thaliana], encoded by AT2G21170; located in chloroplast; evidence: PMID 20097871. Note: This enzyme appears to be important for allowing seedlings to make use of seed energy stores before they can become autotrophic. pdTPI had an activity of 32.2 nmol min^-1 mg^-1 when assayed in vitro. A ptPDI mutant with reduced transcript levels (SALK_152526) is severely stunted in growth. The seeds germinate at a rate comparable to wild type seeds but they begin to show aberrant phenotypes 3 to 4 days post-germination. Their cotyledons are paler and their primary roots are shorter than in wild type seedlings. The mutants have fewer chloroplasts per cell and the chloroplast differentiation seems to be delayed. They have fewer starch granules in their stroma. These mutants grow like wild type seedlings under dark-grown conditions. Light-grown pdtpi mutant tissue has roughly 40% less triose phosphate isomerase activity than comparable wild-type tissue. pdtpi seedlings also have elevated levels of glycerol, glycerol-3-phosphate, and dihydroxyacetone phosphate (DHAP) and reduced levels of glyceraldehyde-3-phosphate. The level of methylglyoxal (MG) is doubled in mutant seedlings. Total lipid content is slightly reduced, but there are notable differences between various lipid components (e.g. MGDG vs. DGDG). Overall the changes in composition indicate an enhancement of the eukaryotic galactolipid biosynthesis pathway and a decrease in the prokaryotic pathway variant. DHAP and MG accumulation in the mutant may be responsible for many of the aberrant phenotypes.
   follows step 11
2. (S)-malate + NAD+ <=> oxaloacetate + NADH + H+ (EC 1.1.1.37)
   enzyme: malate dehydrogenase [Arabidopsis thaliana], encoded by pNAD-MDH (AT3G47520); located in chloroplast; evidence: PMID 9774405. Note: The protein encoded by the Arabidopsis thaliana MDH gene was expressed in E. coli. Crude extracts were shown to have malate dehydrogenase activity. The protein was shown to be found in chloroplasts.
   enzyme: malate dehydrogenase (NAD) [Arabidopsis thaliana], encoded by pNAD-MDH (AT3G47520); located in chloroplast; evidence: PMID 9774405. Note: The protein encoded by the Arabidopsis thaliana MDH gene was expressed in E. coli. Crude extracts were shown to have malate dehydrogenase activity. The protein was shown to be found in chloroplasts.
   enzyme: malate dehydrogenase [Arabidopsis thaliana], encoded by mMDH1 (AT1G53240); located in mitochondrion; evidence: PMID 20876337. Note: mMDH1 is one of two mitochondrial malate dehydrogenases in Arabidopsis thaliana, based on a mutant analysis that shows a 30% reduction in total leaf malate dehydrogenase activity in mmdh1-2 mutants. In addition, an mmdh1-2 mmdh2-1 double mutant has 40% lower levels of leaf malate dehydrogenase activity suggesting that both mMDH1 and mMDH2 are active malate dehydrogenases in Arabidopsis. The larger contribution of mMDH1 to the malate dehydrogenase activity is consistent with it being the major isoform found in mitochondria according to proteomic analyses [PMID 18385124, 11743115]. The activity of this enzyme was additionally demonstrated when reintroduction of 35S:mMDH1 into the double mutant restored whole leaf malate dehydrogenase activity. The exclusive mitochondrial localization of these two MDH family members is further supported by the observation thatmmdh1-2 mmdh2-1 double mutants have no detectable mitochondrial malate dehydrogenase activity. They have several other abnormalities, such as slow growth, reduced mitochondrial oxidation, and reduced net carbon dioxide assimilation. Some aspects of the mmdh1-2 mmdh2-1 double mutant's phenotype indicate that the mMDHs in Arabidopsis may act primarily on OAA to promote malate formation in vivo.
   enzyme: malate dehydrogenase (NAD) [Medicago sativa], encoded by cMDH
   enzyme: malate dehydrogenase [Triticum aestivum], encoded by cyMDH
   enzyme: malate dehydrogenase [Arabidopsis thaliana], encoded by PMDH1 (AT2G22780); located in peroxisome; evidence: PMID 17376163. Note: The cDNA encoding a peroxisomal malate dehydrogenase (PMDH1) was identified and characterized in Arabidopsis thaliana. It could be demonstrated that the enzyme is involved in fatty acid β-oxidation through providing NAD to the enzymatic conversion of fatty acyl CoA to acetyl CoA. The enzyme does not participate directly in the glyoxylate cycle as previously discussed.
   enzyme: malate dehydrogenase [Arabidopsis thaliana], encoded by mMDH2 (AT3G15020); located in mitochondrion; evidence: PMID 20876337. Note: mMDH2 is one of two mitochondrial malate dehydrogenases in Arabidopsis thaliana. Although an mdh2-1 mutant does not have an obviously aberrant phenotype, an mmdh1-2 mmdh2-1 double mutant has lower levels of leaf malate dehydrogenase activity (40% reduction) compared to an mmdh1-2 mutant (30% reduction), suggesting that both mMDH1 and mMDH2 are active malate dehydrogenases in Arabidopsis. The larger contribution of mMDH1 to the malate dehydrogenase activity is consistent with it being the major isoform found in mitochondria according to proteomic analyses [PMID 18385124, 11743115]. The exclusive mitochondrial localization of these two MDH family members is further supported by the observation thatmmdh1-2 mmdh2-1 double mutants have no detectable mitochondrial malate dehydrogenase activity. They have several other abnormalities, such as slow growth, reduced mitochondrial oxidation, and reduced net carbon dioxide assimilation. Some aspects of the mmdh1-2 mmdh2-1 double mutant's phenotype indicate that the mMDHs in Arabidopsis may act primarily on OAA to promote malate formation in vivo.
   enzyme: malate dehydrogenase (NAD) [Spinacia oleracea], gene not recorded
   enzyme: malate dehydrogenase (NAD) [Amaranthus cruentus], gene not recorded
   enzyme: malate dehydrogenase [Arabidopsis thaliana], encoded by PMDH2 (AT5G09660); located in peroxisome; evidence: PMID 17376163. Note: The cDNA encoding a peroxisomal malate dehydrogenase (PMDH2) was identified and characterized in Arabidopsis thaliana. It could be demonstrated that the enzyme is involved in fatty acid β-oxidation through providing NAD to the enzymatic conversion of fatty acyl CoA to acetyl CoA. The enzyme does not participate directly in the glyoxylate cycle as previously discussed.
3. oxaloacetate + ATP <=> CO2 + phosphoenolpyruvate + ADP (EC 4.1.1.49)
   enzyme: phosphoenolpyruvate carboxykinase [Arabidopsis thaliana], encoded by PCK1 (AT4G37870); located in cytosol; evidence: PMID 19807880. Note: PCK1 is a cytosolic enzyme that has phosphoenolpyruvate carboxykinase (PEPCK) activity. The function of this enzyme was demonstrated through a reduction in PEPCK activity observed in the leaf veins of a pck1-2 mutant. This suggests that although there is a PEPCK2 (PCK2) ortholog of this enzyme in Arabidopsis thaliana col, PCK1 is likely to provide the majority of the PEPCK activity present in leaf veins.
   enzyme: phosphoenolpyruvate carboxykinase [Megathyrsus maximus], encoded by PEPCK; evidence: PMID 17337522, 11788761. Note: In Panicum maximum, two critical enzymes of the C4 pathway phosphoenolpyruvate carboxylase (PEPC) and phosphoenolpyruvate carboxykinase (PEPCK) were found to be coordinately regulated by light and CO2. Under high light intensity and high CO2 concentrations, PEPC was maximally phosphorylated which led to its maximum activation. Under the same conditions, PEPCK was dephosphorylated which however also led to its activation. Previously PEPCK was shown in in vitro assays to have very low affinity with CO2, thus suggesting its main activity in decarboxylation. In vitro assay of the purified enzyme, from Panicum maximum, under physiological conditions with micromolar concentration of Mn2+ and millimolar concentration of Mg2+, started to indicate that PEPCK catalyzes a reversible reaction in vivo. Regulation mechanisms to balance the forward and reverse reactions remain to be further studied.
   enzyme: phosphoenolpyruvate carboxykinase [Zea mays], encoded by Zm00001d028471; evidence: PMID 22186372, 24435212. Note: The decarboxylation reaction accounts for transfer to bundle sheath cells of 25% of CO2 fixed in mesophyll cells, with the remaining C02 transfer by way of me1 decarboxylation.. Protein levels are high in mature green leaf, about 5X greater than the GDQC-109294 gene product [PMID 23933881]. Trancripts are 9-10X higher in bundle sheath compared in mesophyll [PMID 23933881]. The N-teminus contains a conservered Ser55 that is phosphorylated and may be a switch in regulation of the enzyme activity.
4. (S)-malate + NAD+ => pyruvate + CO2 + NADH (EC 1.1.1.38)
   enzyme: malic enzyme (NAD) [Urochloa panicoides], gene not recorded; located in mitochondrion
   enzyme: NAD-dependent malate dehydrogenase (decarboxylating) [Arabidopsis thaliana], encoded by AT2G13560; located in mitochondrion; evidence: PMID 19807880, 18223148, 15028209, 20528775. Note: NAD-ME1 is an NAD-dependent malic enzyme (NAD-ME) that does not act on oxaloacetate, indicating that it belongs to EC 1.1.1.39. It is a member of the alpha family of NAD-MEs in plants. It appears to function as a homodimer or as a heterodimer with the beta-type NAD-ME2 (At4g00570) based on experiments done in vitro and in vivo. The three different dimeric complexes that can be made from these two protiens have distinct expression patterns, regulatory interactions, and kinetic mechanisms [PMID 20133948, 20528775]. Several lines of evidence, including direct experimentation indicate that NAD-ME1 is a mitochondrial protein [PMID 18223148, 14671022, 17137349] but there is at least one report of this enzyme being associated with the chloroplast. Expression of transcripts for this enzyme can be detected in all organs tested including leaves, stems, flowers, and roots. Notably, NAD-ME1 transcript and protein levels are higher during the night than during the day and metabolomic analysis of nad-me1.1 / nad-me2.1 double mutants indicate that this protein might play an important role in nocturnal metabolism. The apparent kcat for this complex was measured as 31.1s^-1. The kcat/Km values were 60.2 s^-1 mM^-1 (NAD+) and 10.3 s^-1 mM^-1 ((S)-malate). When (S)-malate is held at a fixed saturating level and the amount of NAD+ is varied, the activity of NAD-ME1 in the direction of malate decarboxylation showed a hyperbolic response. But, when NAD+ is held at a fixed saturating level and the amount of (S)-malate is varied, a sigmoidal behaviour was observed [PMID 20528775, 20133948]. The two different homodimeric enzymes appear to have different kinetic mechanisms. For NAD-ME1 the substrates bind randomly but have a favored kinetic route. In the case of NAD-ME2, the enzyme catalyzes the reaction via a sequential ordered mechanism. However, none of the complexes appear to catalyze the reductive carboxylation of pyruvate under physiological conditions.
   enzyme: NAD-dependent malate dehydrogenase (decarboxylating) [Arabidopsis thaliana], encoded by AT4G00570; evidence: PMID 19807880, 18223148, 15028209, 20528775. Note: NAD-ME2 is an NAD-dependent malic enzyme (NAD-ME) that does not act on oxaloacetate, indicating that it belongs to EC 1.1.1.39. It is a member of the beta family of NAD-MEs in plants. It appears to function as a homodimer or as a heterodimer with the alpha-type NAD-ME1 (At2g13560) based on experiments done in vitro and in vivo. The three different dimeric complexes that can be made from these two protiens have distinct expression patterns, regulatory interactions, and kinetic mechanisms [PMID 20133948, 20528775]. Several lines of evidence, including direct experimentation indicate that NAD-ME2 is a mitochondrial protein [PMID 18223148, 14671022, 17137349] but there is at least one report of this enzyme being associated with the chloroplast. Expression of transcripts for this enzyme can be detected in all organs tested including leaves, stems, flowers, and roots. Notably, NAD-ME2 transcript and protein levels are higher during the night than during the day and metabolomic analysis of nad-me1.1 / nad-me2.1 double mutants indicate that this protein might play an important role in nocturnal metabolism. The apparent kcat for this complex was measured as 44.1s^-1. The kcat/Km values were 88.2 s^-1 mM^-1 (NAD+) and 14.7 s^-1 mM^-1 ((S)-malate). The kinetic behavior of this enzyme is hyperbolic for NAD+ and (S)-malate [PMID 20133948, 20528775]. The two different homodimeric enzymes appear to have different kinetic mechanisms. For NAD-ME1 the substrates bind randomly but have a favored kinetic route. In the case of NAD-ME2, the enzyme catalyzes the reaction via a sequential ordered mechanism. However, none of the complexes appear to catalyze the reductive carboxylation of pyruvate under physiological conditions.
   enzyme: malic enzyme (NAD) [Panicum miliaceum], gene not recorded; activated by coenzyme A, acetyl-CoA; located in mitochondrion
   enzyme: NAD-dependent malate dehydrogenase (decarboxylating) [Arabidopsis thaliana], encoded by AT2G13560 + AT4G00570; located in mitochondrion; evidence: PMID 18223148, 15028209, 20133948, 20528775. Note: NAD-ME1 and NAD-ME2 are two NAD-dependent malic enzymes (NAD-ME) that do not act on oxaloacetate, indicating that they belong to EC 1.1.1.39. NAD-ME1 is a member of the alpha family of NAD-MEs in plants and NAD-ME2 is a member of the beta family. Each of these proteins appears to function as a homodimer, but they can also heterodimerize according to experiments done in vitro and in vivo [PMID 18223148, 20133948, 20528775]. The three different dimeric complexes that can be made from these two protiens have distinct expression patterns, regulatory interactions, and kinetic mechanisms [PMID 20133948, 20528775]. Several lines of evidence, including direct experimentation indicate that NAD-ME1 and NAD-ME2 are mitochondrial proteins [PMID 18223148, 14671022, 17137349] but there is at least one report of each of these enzymes being associated with the chloroplast. Expression of transcripts for these enzyme can be detected in all organs tested including leaves, stems, flowers, and roots. However, finer scale analyses indicated some differences in expression between the two monomers that may impact where the different complexes are found. For instance, only NAD-ME2 homodimers are expected to be present in anthers. Notably, NAD-ME1 and NAD-ME2 transcript and protein levels are higher during the night than during the day and metabolomic analysis of nad-me1.1 / nad-me2.1 double mutants indicate that these proteins might play an important role in nocturnal metabolism. The apparent kcat for this complex was measured as 39.0 s^-1. The kcat/Km values were 67.0 s^-1 mM^-1 (NAD+) and 14.2 s^-1 mM^-1 ((S)-malate). When (S)-malate is held at a fixed saturating level and the amount of NAD+ is varied, the activity of NAD-MEH in the direction of malate decarboxylation showed a hyperbolic response. But, when NAD+ is held at a fixed saturating level and the amount of (S)-malate is varied, a sigmoidal behaviour was observed [PMID 20528775, 20133948]. None of the complexes appear to catalyze the reductive carboxylation of pyruvate under physiological conditions.
   enzyme: malic enzyme (NAD) [Amaranthus cruentus], gene not recorded
5. (S)-malate + NADP+ => pyruvate + CO2 + NADPH (EC 1.1.1.40)
   enzyme: malate dehydrogenase NADP+ (oxaloacetate-decarboxylating) [Zea mays], encoded by me1. Note: The ME3 (aka ME1) malic enzyme is located in the chloroplasts of bundle sheath cells and is the main enzyme that decarboxylates malate in the bundle sheath.
   enzyme: NADP-malic enzyme [Arabidopsis thaliana], encoded by NADP-ME2 (AT5G11670); located in cytosol; evidence: PMID 19807880, 18288573, 16113210. Note: The NADP-ME2 enzyme catalyzes the NADP+- dependent oxidative decarboxylation of (S)-malate leading to the formation of pyruvate [PMID 19725876, 16113210, 18288573]. It can also act in the reverse direction in a reductive carboxylation reaction. In addition, it can also carry out pyruvate reduction and oxaloacetate decarboxylation in vitro though these reactions were observed under non-physiological conditions (e.g. pH 5.5). NADP-ME2 can form homooligomers, most likely octamers and/or hexamers. It is one of the three cytosolic isoforms found in Arabidopis [PMID 19725876, 16113210, 18288573]. The NADP-ME2 transcript appears to be constitutively expressed based on RT-PCR analyses. Based on mutant analyses, NADP-ME2 appears to be the major source of NADP-ME activity in mature Arabidopsis plants. It may serve several purposes including providing reducing power for monolignol biosynthesis for lignin production, for controlling pH in the xylem via regulation of malate levels, and for also providing reducing power in general for several biosynthetic processes that take place in the cytosol.
   enzyme: NADP-malic enzyme [Arabidopsis thaliana], encoded by NADP-ME4 (AT1G79750); located in chloroplast; evidence: PMID 18288573, 16113210. Note: The NADP-ME4 enzyme catalyzes the NADP+- dependent oxidative decarboxylation of (S)-malate leading to the formation of pyruvate [PMID 16113210, 18288573]. It can also act in the reverse direction in a reductive carboxylation reaction. In fact, its activity in this reverse direction was almost 2-fold higher than its activity in the forward direction. This activity was substantially inhibited by malate. In addition, NADP-ME4 can also carry out pyruvate reduction and oxaloacetate decarboxylation in vitro though these reactions were observed under non-physiological conditions (e.g. pH 5.5). NADP-ME4 can form both dimers and tetramers. In a family of four NADP-MEs found in Arabidopsis, it is the only one that localizes to the plastid while the other three appear to be cytosolic [PMID 16113210, 18288573]. The NADP-ME4 transcript appears to be constitutively expressed based on RT-PCR analyses. NADP-ME4 may play a role in providing pyruvate for acetyl-CoA production to serve as an input into fatty acid biosynthesis initiation (type II).
   enzyme: malate dehydrogenase (oxaloacetate-decarboxylating) (NADP+) [Zea mays], encoded by me2 (Zm00001d037962)
   enzyme: NADP-malic enzyme [Arabidopsis thaliana], encoded by NADP-ME1 (AT2G19900); evidence: PMID 18288573, 16113210. Note: The NADP-ME1 enzyme catalyzes the NADP+- dependent oxidative decarboxylation of (S)-malate leading to the formation of pyruvate [PMID 16113210, 18288573]. It can also act in the reverse direction in a reductive carboxylation reaction. In addition, it can also carry out pyruvate reduction and oxaloacetate decarboxylation in vitro though these reactions were observed under non-physiological conditions (e.g. pH 5.5). NADP-ME1 can form homooligomers, most likely octamers and/or hexamers. It is also believed to be a cytosolic protein [PMID 16113210, 18288573]. The NADP-ME1 transcript appears to be preferentially expressed in roots based on RT-PCR analyses. More specifically, promoter:GUS experiments reveal that it is expressed during the late stages of embryogenesis, that during germination, its expression is restricted to the root tip, and in mature plants, it is only detected in some secondary roots. This enzyme is notably different from the other NADP-MEs from Arabidopsis based on its catalytic properties. Its exact function in vivo has not be determined but it may play a role in organic acid cycling and may employ respiratory CO2 in this process.
   enzyme: NADP-malic enzyme [Arabidopsis thaliana], encoded by NADP-ME3 (AT5G25880); located in cytosol; evidence: PMID 18288573, 16113210. Note: The NADP-ME3 enzyme catalyzes the NADP+- dependent oxidative decarboxylation of (S)-malate leading to the formation of pyruvate [PMID 19725876, 16113210, 18288573]. It can also act in the reverse direction in a reductive carboxylation reaction and can utilize NAD+ for the oxidative decarboxylation of (S)-malate, but with a lower kcat than in the presence of NADP+. In addition, it can also carry out pyruvate reduction and oxaloacetate decarboxylation in vitro though these reactions were observed under non-physiological conditions (e.g. pH 5.5). NADP-ME3 can form homooligomers, most likely octamers and/or hexamers. It is one of the three cytosolic isoforms in Arabidopsis [PMID 19725876, 16113210, 18288573]. The NADP-ME3 transcript appears to be preferentially expressed in trichomes and pollen. In the trichomes, this enzyme may provide reducing power to help with glutathione-mediated detoxification of xenobiotics and cytotoxins.
6. H2O + pyruvate + ATP <=> 2 H+ + phosphate + phosphoenolpyruvate + AMP (EC 2.7.9.2)
   no enzyme is linked to this step in the database
   follows step 4
7. phosphoenolpyruvate + H2O <=> 2-phospho-D-glycerate (EC 4.2.1.11)
   enzyme: enolase [Arabidopsis thaliana], encoded by AT2G36530; evidence: PMID 12032082. Note: An Arabidopsis thaliana mutant (los2) was characterized, which exhibits a wilting phenotype under cold and light growth conditions (no phenotype was observed under dark cold or normal growth conditions). The point mutation was identified in the LOS gene which was predicted to encode a protein with enolase (phosphopyruvate hydratase) activity. The gene was heterologously expressed in E. coli where its function was confirmed. Expression of the los2 mutant gene produced a protein with a significantly reduced activity at 22°C. Tissue extracts of the mutant Arabidopsis plants also had a significantly lower enolase activity at 22°C.
   enzyme: enolase [Ricinus communis], gene not recorded; activated by Mg2+; inhibited by 2-phosphoglycolate (competitive), pyrophosphate (competitive), Ni2+ (competitive), fluoride, Ca2+ (noncompetitive); evidence: PMID 6486806. Note: Enolases catalyze the freely reversible interconversion between 2-phosphoglycerate (2PGA) and phosphoenolpyruvate (PEP). This enolase has an absolute requirement for divalent metal ions (Mg2+ displaying the highest activity increase; Km value of 1.4 mM). Another enolase was isolated from spinach chloroplasts. Both enolases share identical pH optima of 7.5 in the direction of PEP formation but have distinct optima for the reverse reaction of 2PGA formation: 7.8 for the cytosolic isozyme and 6.0 for the plastidic isozyme. A Ki value of 0.4 mM was determined for the competitive inhibitor 2-phosphoglycolate.
   enzyme: enolase [Hevea brasiliensis], encoded by ENO1; evidence: PMID 11106410. Note: A gene encoding a protein with enolase activity was isolated from fresh latex of Hevea brasiliensis (rubber tree clone RRIM 600) using degenerate primers designed using conserved regions of several plant enolases. The gene was recombinantly expressed in E. coli. The recombinant protein was purified and assessed for activity, which was shown to be that of an enolase with a specific activity of 22 U.mg^-1 protein. It was shown that this protein has allergenic properties: 14.5% of patients with a latex allergy possessed IgEs binding to the enolase.
   enzyme: phosphopyruvate hydratase [Arabidopsis thaliana], encoded by AT1G74030; located in plastid
   enzyme: enolase [Ricinus communis], gene not recorded; activated by Mg2+; inhibited by pyrophosphate (competitive), Ca2+ (competitive), fluoride, Ni2+ (competitive), 2-phosphoglycolate (competitive); evidence: PMID 6486806. Note: Enolases catalyze the freely reversible interconversion between 2-phosphoglycerate (2PGA) and phosphoenolpyruvate (PEP). This enolase has an absolute requirement for divalent metal ions (Mg2+ displaying the highest activity increase; Km value of 1.4 mM). Another enolase was isolated from spinach cytosol. Both enolases share identical pH optima of 7.5 in the direction of PEP formation but have distinct optima for the reverse reaction of 2PGA formation: 6.0 for the plastidic isozyme and 7.8 for the cytosolic isozyme. A Ki value of 0.8 mM was determined for the competitive inhibitor 2-phosphoglycolate. Although the enzyme is able to work in a reversible fashion, the acidic pH optimum in the reverse direction (PEP formation) and the relatively high PEP Km would combine to render the plastid enolase effectively irreversible in vivo, perhaps contributing to the unidirectionality of the carbon flow.
   follows step 3

Pathway name: gluconeogenesis I (part 1 of 2)

Identifier: GLUCONEO-PWY
Pathway class: Gluconeogenesis
References: PMID 17229758, 16667849, 8031116, 8093040, 2297221, 10531501, 2480892, 5338068, 5335797, 12231807, 17693531, 16915520

Summary:
Gluconeogenesis is the generation of glucose from non-sugar carbon substrates like pyruvate, lactate, glycerol and a variety of amino acids. The conversion of amino acids into sugars occurs through the release of acetyl-CoA during their oxidation (e.g. fatty acid β-oxidation II (peroxisome)), which is then converted into oxaloacetate via the glyoxylate cycle. Pyruvate orthophosphate dikinase (PPDK), which catalyzes the conversion of pyruvate into phosphoenolpyruvate (PEP), is known for its role in C4 photosynthesis but has no established function in C3 plants. In Arabidopsis thaliana, one gene is thought to encode this enzyme. It has been proposed that it might provide a source of PEP to gluconeogenesis although this remains to be ascertained [PMID 16915520]. Although many of the steps in the gluconeogenesis pathways are shared with those of the glycolysis IV (plant cytosol), gluconeogenesis cannot be considered as a reversible occurrence of glycolysis because the three irreversible steps in glycolysis are bypassed in gluconeogenesis. Indeed, this mechanism ensures that both pathways do not function at the same time. One of these bypasses is the conversion step from fructose 1,6-bisphosphate to β-D-fructofuranose 6-phosphate: the glycolytic reaction is irreversibly catalyzed by phosphofructokinase, whereas, in gluconeogenesis, this is performed by a fructose-1.6-bisphosphatase. Further details concerning the regulation of gluconeogenesis/glycolysis can be found in. Note: The existence of this pathway in poplar has been computationally predicted. A preliminary review by a curator, based on various criteria, indicates that the pathway might be relevant in poplar. Nevertheless, the existence of this pathway in poplar has not been experimentally verified. For more information on the pathway please refer to the corresponding PlantCyc pathway linked to this page.
